superpathway of guanosine nucleotides de novo biosynthesis I

Source: MetaCyc pathway diagram

Processes:
1. NAD+ + H2O + IMP <=> NADH + XMP + H+
   catalysed by: IMPDH; IMPD 2; GuaB (needs or is activated by Cs+, K+, Rb+, ammonium) (inhibited by 3-deaza-GMP, GMP, ribavirin-5'-monophosphate); IMPD 1 (inhibited by mizoribine 5'-monophosphate); IMP dehydrogenase; inosine-5'-monophosphate dehydrogenase
2. gln + XMP + ATP + H2O => diphosphate + AMP + glu + 2 H+ + GMP
   catalysed by: GuaA (needs or is activated by Mg2+) (inhibited by tris, 3-bromopyruvate, 5,5'-dithio-bis-2-nitrobenzoate, N2-hydroxyguanosine 5'-monophosphate, p-chloromercuribenzoate, 6-diazo-5-oxonorleucine, acivicin, psicofuranine, diphosphate); GMP synthase
3. GMP + ATP <=> ADP + GDP
   catalysed by: Gmk (needs or is activated by Mg2+, ammonium, K+) (inhibited by GDP, dXMP, dGTP, guanosine, GTP, AMP, IMP); guanylate kinase; AT2G41880
4. GDP + a reduced thioredoxin => H2O + an oxidized thioredoxin + dGDP
   catalysed by: ribonucleoside-diphosphate reductase (AT3G23580, AT2G21790); ribonucleoside-diphosphate reductase (ribonucleoside-diphosphate reductase, large subunit R1, ribonucleoside-diphosphate reductase, small subunit R4, ribonucleoside-diphosphate reductase, small subunit R2); RDPR-I (NrdA, NrdB)
5. dGDP + ATP => dGTP + ADP
   catalysed by: nucleoside diphosphate kinase; Ndk; nucleoside diphosphate kinase (NDK A, NDK B); AT4G09320; Adk
6. ATP + GDP => ADP + GTP
   catalysed by: nucleoside diphosphate kinase; Adk; AT4G09320; nucleoside diphosphate kinase (NDK A, NDK B); Ndk

Identifier: PWY-7228
